# 3-Hydroxyestra-1,3,5(10)-trien-17-one O-(carboxymethyl)oxime
KEGG compound C15430
Also called: Estrone 17-O-carboxymethyloxime

[Properties]
  Formula: C20H25NO4
  Exact mass: 343.1784
  Mol weight: 343.4168

[Cross-references]
  PubChem: 17396427
  ChEBI: 79930
  NIKKAJI: J2.794.456F
